3beta-Hydroxy-5alpha-cholest-7-ene-4alpha-carboxylate (cpd02892) in ModelSEED biochemistry

formula C28H45O3, charge -1, mass 429.0; SMILES CC(C)CCC[C@@H](C)[C@H]1CC[C@H]2C3=CC[C@H]4[C@H](C(=O)[O-])[C@@H](O)CC[C@]4(C)[C@H]3CC[C@]12C; InChIKey FXBZYWGMTFSORP-QPCSTCLVSA-M

KEGG C04746; MetaCyc CPD-22136

Formed in:
- O2 + H+ + 2 FERROCYTOCHROME-B5 + 4alpha-formyl-5alpha-cholest-7-en-3beta-ol <=> H2O + 3beta-Hydroxy-5alpha-cholest-7-ene-4alpha-carboxylate + 2 FERRICYTOCHROME-B5 (rxn57867)
- 3 O2 + 5 H+ + Lophenol + 6 FERROCYTOCHROME-B5 <=> 4 H2O + 3beta-Hydroxy-5alpha-cholest-7-ene-4alpha-carboxylate + 6 FERRICYTOCHROME-B5 (rxn58434)
Consumed in:
- NAD + 3beta-Hydroxy-5alpha-cholest-7-ene-4alpha-carboxylate <=> NADH + CO2 + 5alpha-cholest-7-en-3-one (rxn58906)